MNXR119536: reaction in the MetaNetX namespace

Reaction: (R)-benzodiazepinedione + dimethylallyl diphosphate = diphosphate + (2R,3S,11R)-aszonalenin
Mass and charge balanced.
Compounds:
- (R)-benzodiazepinedione (MNXM1100947; chebi:188914), C18H15N3O2, charge 0, SMILES O=C1N[C@H](CC2=CNC3=C2C=CC=C3)C(=O)NC2=C1C=CC=C2
- dimethylallyl diphosphate (MNXM132; chebi:57623), C5H9O7P2, charge -3, SMILES CC(C)=CCOP(=O)([O-])OP(=O)([O-])[O-]
- diphosphate (MNXM11; chebi:33019), HO7P2, charge -3, SMILES [H]OP(=O)([O-])OP(=O)([O-])[O-]
- (2R,3S,11R)-aszonalenin (MNXM148092; chebi:192681), C23H23N3O2, charge 0, SMILES C=CC(C)(C)[C@]12C[C@@H]3C([O-])=[NH+]C4=CC=CC=C4C(=O)N3[C@H]1NC1=CC=CC=C12
EC numbers: 2.5.1

The same reaction in each source database:
- MetaCyc RXN-15668: prenyl diphosphate + (R)-benzodiazepinedione => aszonalenin + diphosphate
- Rhea 73187: (R)-benzodiazepinedione + dimethylallyl diphosphate = (2R,3S,11R)-aszonalenin + diphosphate
- ModelSEED rxn42149: DMAPP + (R)-benzodiazepine dione = PPi + H+ + aszonalenin
